CNOT11
Organism: Homo sapiens
Identifier: Q9UKZ1
Protein name: CCR4-NOT transcription complex subunit 11

Regulation collected from pathway and interaction resources:
- FOXP3 (Forkhead box protein P3) regulates transcription of CNOT11 [HTRIdb; PMID 20554955]
- Binding partners, no direction known: CNOT1 [HINT, IntAct; PMID 23232451, 26496610, 33961781, 36586408, 37460791]; CNOT10 [HINT, IntAct; PMID 23232451, 33961781, 36586408, 37460791]; GPBP1L1 [HINT, HuRI, IntAct; PMID 33961781, 32296183]

Intercellular roles and location: intracellular